Organism: Mus musculus

Receptors in cell-cell communication lists:
[this ligand] (Roundabout homolog 1): listed by Baccin 2020, ConnectomeDB2025; inferred from the human pair; membrane ligand; curators' verdict: correct; PMID 12504588
Robo2 (Roundabout homolog 2): listed by ConnectomeDB2025, NicheNet v1; inferred from the human pair; predicted; PMID 12504588
Dcc (Netrin receptor DCC): listed by NicheNet v1; predicted
Ncam1 (Neural cell adhesion molecule 1): listed by Baccin 2020; most lists have ligand and receptor the other way round; membrane ligand; curators' verdict: not expressed
Robo3 (Roundabout homolog 3): listed by ConnectomeDB2025; inferred from the human pair; PMID 16226035
Robo4 (Roundabout homolog 4): listed by NicheNet v1; predicted

Ligand: Robo1
Protein name: Roundabout homolog 1